Organism: Rhizobium meliloti (strain 1021) (Ensifer meliloti) (Sinorhizobium meliloti)

Sub-pathway: L-glutamate 5-semialdehyde from L-glutamate
Step 1 of 2: Glutamate 5-kinase 1, gene proB1 (R03160), UniProt Q92LB3, EC 2.7.2.11
  L-glutamate + ATP = L-glutamyl 5-phosphate + ADP [RHEA:14877]
  Location: Cytoplasm
  Function: Catalyzes the transfer of a phosphate group to glutamate to form L-glutamate 5-phosphate.
  Evidence for the pathway: by sequence model
Step 1 of 2: Glutamate 5-kinase 2, gene proB2 (R03106), UniProt Q92LF7, EC 2.7.2.11
  L-glutamate + ATP = L-glutamyl 5-phosphate + ADP [RHEA:14877]
  Location: Cytoplasm
  Evidence for the pathway: by sequence model
Step 2 of 2: Gamma-glutamyl phosphate reductase, gene proA (R03161), UniProt Q92LB2, EC 1.2.1.41
  L-glutamate 5-semialdehyde + phosphate + NADP(+) = L-glutamyl 5-phosphate + NADPH + H(+) [RHEA:19541]
  Location: Cytoplasm
  Function: Catalyzes the NADPH-dependent reduction of L-glutamate 5-phosphate into L-glutamate 5-semialdehyde and phosphate. The product spontaneously undergoes cyclization to form 1-pyrroline-5-carboxylate.
  Evidence for the pathway: by sequence model

Pathway: L-proline biosynthesis (amino-acid biosynthesis) in Rhizobium meliloti (strain 1021) (Ensifer meliloti) (Sinorhizobium meliloti).
